Organism: Mus musculus
Source: CORUM 5.0

Subunits:
- Abi1
- Cyfip1
- Nckap1
- Wasf2

Complex: Wave-2 complex